MNXR199153: reaction in the MetaNetX namespace

Reaction: NADH + (2R,3R)-dihydroquercetin + H(+) = 2-Hydroxy-1-(2,4,6-trihydroxyphenyl)-3-(3,4-dihydroxyphenyl)propan-1-one + NAD(+)
Mass and charge balanced.

The same reaction in each source database:
- KEGG R13070: Taxifolin + NADH + H+ <=> 2-Hydroxy-1-(2,4,6-trihydroxyphenyl)-3-(3,4-dihydroxyphenyl)propan-1-one + NAD+
